Styrene degradation in Escherichia coli W
Subsystem of iEC1364_W, a genome-scale metabolic model of Escherichia coli W. It holds 1 reaction and 2 genes.
The model file names no subsystems; reactions are grouped by the subsystem or pathway that their identifiers have in BiGG, VMH, KEGG or MetaCyc, so a group may be only a fragment of its pathway.

- Acrylamide + H2O -> Acrylic acid + Ammonium in the cytosol. R311-RXN (EC 3.5.1.4), encoded by ybeM or amiD.

Genes: ybeM, amiD